Curated chemical-gene interactions, Comparative Toxicogenomics Database
Organism: Homo sapiens

The compound results in increased expression of mRNA:
- HMOX1, MT1A, MT2A (PMID 20491607)
- HSPA6 (PMID 23999411)

The compound results in increased expression of protein:
- IL6 (PMID 29953848)
- NPPA (PMID 2177369)

The compound results in decreased expression of protein:
- IL1B (PMID 29953848)

The compound results in decreased stability of protein:
- MARCHF6 (PMID 30545937)

The compound results in decreased expression of mRNA:
- MYC (PMID 2558650)

The compound results in increased activity of protein mutant form:
- TP53 (PMID 15975526)

Interactions in context:
- [alpha-Tocopherol co-treated with hempseed oil co-treated with the compound co-treated with Propylene Glycol] results in increased secretion of ALB protein (PMID 36372912)
- [hempseed oil co-treated with the compound co-treated with Propylene Glycol] results in increased secretion of ALB protein (PMID 36372912)
- ANGPTL4 protein modified form results in increased secretion of the compound (PMID 28842503)
- ANGPTL4 protein polymorphism results in increased secretion of the compound (PMID 28842503)
- ANGPTL4 protein results in increased secretion of the compound (PMID 28842503)
- the compound analog promotes the reaction [Phosphatidylinositols results in increased expression of APOA1 protein] (PMID 19013290)
- AQP10 protein results in increased uptake of the compound (PMID 12084581)
- AQP3 protein results in increased transport of the compound (PMID 12234316)
- Glucose promotes the reaction [AQP3 protein results in increased transport of the compound] (PMID 12234316)
- AQP7 protein affects the metabolism of the compound (PMID 19840149)
- [Nicotine co-treated with Propylene Glycol co-treated with the compound co-treated with Flavoring Agents] results in increased expression of ARHGEF26 mRNA (PMID 28065790)
- [Nicotine co-treated with Propylene Glycol co-treated with the compound co-treated with Flavoring Agents] results in increased expression of ARL15 mRNA (PMID 28065790)
- [alpha-Tocopherol co-treated with hempseed oil co-treated with the compound co-treated with Propylene Glycol] results in decreased secretion of BPIFB1 protein (PMID 36372912)
- [hempseed oil co-treated with the compound co-treated with Propylene Glycol] results in decreased secretion of BPIFB1 protein (PMID 36372912)
- the compound inhibits the reaction [lipopolysaccharide, E coli O55-B5 results in increased secretion of CCL2 protein] (PMID 36416909)
- [Nicotine co-treated with Propylene Glycol co-treated with the compound co-treated with Flavoring Agents] results in increased expression of CERS6 mRNA (PMID 28065790)
- the compound results in decreased expression of and results in decreased secretion of CXCL8 protein (PMID 29953848)
- the compound inhibits the reaction [Cycloheximide results in increased degradation of CYP2E1 protein] (PMID 9143349)
- [Nicotine co-treated with Propylene Glycol co-treated with the compound co-treated with Flavoring Agents] results in increased expression of DDHD2 mRNA (PMID 28065790)
- [Nicotine co-treated with Propylene Glycol co-treated with the compound co-treated with Flavoring Agents] results in increased expression of GOSR2 mRNA (PMID 28065790)
- [hempseed oil co-treated with the compound co-treated with Propylene Glycol] results in increased secretion of GSTP1 protein (PMID 36372912)
- [Nicotine co-treated with Propylene Glycol co-treated with the compound co-treated with Flavoring Agents] results in increased secretion of IL6 protein (PMID 28065790)
- [Nicotine co-treated with Propylene Glycol co-treated with the compound] results in increased secretion of IL6 protein (PMID 28065790)
- [Nicotine co-treated with Propylene Glycol co-treated with the compound co-treated with Flavoring Agents] results in increased expression of IQCH-AS1 mRNA (PMID 28065790)
- [alpha-Tocopherol co-treated with hempseed oil co-treated with the compound co-treated with Propylene Glycol] results in decreased secretion of LGALS3BP protein (PMID 36372912)
- [hempseed oil co-treated with the compound co-treated with Propylene Glycol] results in decreased secretion of LGALS3BP protein (PMID 36372912)
- [Nicotine co-treated with Propylene Glycol co-treated with the compound co-treated with Flavoring Agents] results in increased expression of LTN1 mRNA (PMID 28065790)
- Cholesterol inhibits the reaction [the compound results in decreased stability of MARCHF6 protein] (PMID 30545937)
- [alpha-Tocopherol co-treated with hempseed oil co-treated with the compound co-treated with Propylene Glycol] results in decreased secretion of MUC4 protein (PMID 36372912)
- [hempseed oil co-treated with the compound co-treated with Propylene Glycol] results in decreased secretion of MUC4 protein (PMID 36372912)
- [Nicotine co-treated with Propylene Glycol co-treated with the compound co-treated with Flavoring Agents] results in increased expression of OR4D6 mRNA (PMID 28065790)
- [Nicotine co-treated with Propylene Glycol co-treated with the compound co-treated with Flavoring Agents] results in increased expression of PKLR mRNA (PMID 28065790)
- POMC protein alternative form results in increased secretion of the compound (PMID 8429757)
- [hempseed oil co-treated with the compound co-treated with Propylene Glycol] results in increased secretion of SELENBP1 protein (PMID 36372912)
- [alpha-Tocopherol co-treated with hempseed oil co-treated with the compound co-treated with Propylene Glycol] results in decreased secretion of SLPI protein (PMID 36372912)
- [hempseed oil co-treated with the compound co-treated with Propylene Glycol] results in decreased secretion of SLPI protein (PMID 36372912)
- [Nicotine co-treated with Propylene Glycol co-treated with the compound] results in increased expression of SNAR-F mRNA (PMID 28065790)
- [Nicotine co-treated with Propylene Glycol co-treated with the compound] results in increased expression of SNAR-G2 mRNA (PMID 28065790)
- [Nicotine co-treated with Propylene Glycol co-treated with the compound] results in increased expression of SNAR-H mRNA (PMID 28065790)
- [Nicotine co-treated with Propylene Glycol co-treated with the compound co-treated with Flavoring Agents] results in increased expression of SNORD8 mRNA (PMID 28065790)
- [hempseed oil co-treated with the compound co-treated with Propylene Glycol] results in increased secretion of SOD1 protein (PMID 36372912)
- [alpha-Tocopherol co-treated with hempseed oil co-treated with the compound co-treated with Propylene Glycol] results in increased secretion of TF protein (PMID 36372912)
- [hempseed oil co-treated with the compound co-treated with Propylene Glycol] results in increased secretion of TF protein (PMID 36372912)
- [Nicotine co-treated with the compound co-treated with Propylene Glycol] results in increased secretion of TF protein (PMID 36372912)
- [Nicotine co-treated with Propylene Glycol co-treated with the compound] results in increased expression of TFRC mRNA (PMID 28065790)

Effects on cell and tissue processes:
- the compound affects active monoatomic ion transmembrane transporter activity, in Bronchi, Epithelial Cells (PMID 30576219)
- [the compound co-treated with Nicotine co-treated with Citric Acid] results in decreased active monoatomic ion transmembrane transporter activity, in Lung, Epithelial Cells (PMID 30576219)
- [[Melatonin co-treated with ortho-topolin riboside] affects alcohol metabolic process] which affects the abundance of the compound, in Lung, Cell Line, Tumor (PMID 38325522)
- [[Melatonin co-treated with ortho-topolin riboside] affects alcohol metabolic process] which results in decreased abundance of the compound, in A549 Cells (PMID 38325522)
- [ortho-topolin riboside affects alcohol metabolic process] which results in decreased abundance of the compound, in A549 Cells (PMID 38325522)
- [alpha-Tocopherol co-treated with hempseed oil co-treated with the compound co-treated with Propylene Glycol] results in increased cell death, in Bronchi, Epithelial Cells, Cells, Cultured (PMID 36372912)
- [hempseed oil co-treated with the compound co-treated with Propylene Glycol] results in increased cell death, in Bronchi, Epithelial Cells, Cells, Cultured (PMID 36372912)
- [the compound co-treated with Nicotine co-treated with Citric Acid] results in decreased chloride transport, in Lung, Epithelial Cells (PMID 30576219)
- the compound results in decreased chloride transport, in Lung, Epithelial Cells (PMID 30576219)
- [ortho-topolin riboside affects glycerol metabolic process] which results in decreased abundance of the compound, in Lung, Cell Line (PMID 35066937)
- [ortho-topolin riboside affects glycerol metabolic process] which results in increased abundance of the compound, in Lung, Cell Line, Tumor (PMID 35066937)
- [ortho-topolin riboside affects glycerol metabolic process] which results in increased abundance of the compound, in A549 Cells (PMID 35066937)
- [[Palmitic Acid co-treated with Arsenic] affects glycerol metabolic process] which results in increased abundance of the compound, in Hep G2 Cells (PMID 33736254)
- [Propofol affects glycerol metabolic process] which results in increased abundance of the compound, in Ovary, Cell Line, Tumor (PMID 36207479)
- [[Rosiglitazone co-treated with TF protein co-treated with INS protein co-treated with Dexamethasone co-treated with 1-Methyl-3-isobutylxanthine co-treated with Hydrocortisone co-treated with Triiodothyronine] affects glycerol metabolic process] which results in decreased abundance of the compound, in Mesenchymal Stem Cells (PMID 33476690)
- Rosmarinic Acid inhibits the reaction [[[Rosiglitazone co-treated with TF protein co-treated with INS protein co-treated with Dexamethasone co-treated with 1-Methyl-3-isobutylxanthine co-treated with Hydrocortisone co-treated with Triiodothyronine] affects glycerol metabolic process] which results in decreased abundance of the compound], in Mesenchymal Stem Cells (PMID 33476690)
- the compound results in increased positive regulation of urine volume, in Kidney (PMID 3919450)
- [Nicotine co-treated with Propylene Glycol co-treated with the compound co-treated with Ethanol] affects stem cell population maintenance, in Blood (PMID 27693003)

Compound: Glycerol (MeSH D005990)
